Penthiopyrad: biotransformation pathway (enviPath, EAWAG-SOIL)

DM-PCA was the major metabolite which tended to increase steadily with time and reached nearly 10 % after one year in the US study and ranged from 3.3 to 28.0 % after 6 months in the other studies. Radiolabelled carbon dioxide steadily increased with time from both pyrazole and thienyl ring labels and accounted from 0.6 to 22.1 % of AR (P-label) and from 1.2 to 26 % of AR (T-label) at the end of the studies. The mineralisation of the T-label was consistently higher than the P-label reflecting the greater instability of this portion of penthiopyrad after cleavage. Therefore, while in most instances the data obtained regarding the two labels indicated that they behaved in a similar manner, there some differences and the evaluator notes that some metabolites (PAM, PCA and DM-PCA are only formed from the degradation of one label, so that there is only one replicate of some metabolites and not duplicate measurements. The metabolites, 753-T-DO and 753-A-OH were found between 5 and 10 % AR. Other metabolites, PAM, PCA, 753-F-DO, M12 (proposed by MS analysis as an isomer of 753-A-OH) and M11 (proposed by MS analysis as an isomer of 753-A-COOH), were present at less than 5 % of AR. Unidentified metabolites individually did not generally exceed 3.5 % AR. Non-extractable radioactivity in the six soils ranged from 7.1 to 34.2 (mean of both radiolabels), peaking at study end, while at 90 days levels of non-extractable radioactivity ranged from 9 to 24 % AR. The non-extractable fraction increased gradually with time from 6.7 to 31.1 % of AR (P-label) and from 7.5 to 39.9 % of AR (T-label). Residues remaining after harsh extractions of day 360 were submitted to the organic matter fractionation into humic acid, humin and fulvic acids. Organic matter fractionation of the non-extractable residues for the Waddesdon 2 soil indicated that more of the non-extractable radioactivity was bound to the immobile humic acids and humans (8 % of that applied) than to the more mobile fulvic acids (6 % of that applied). CO2 peaked at between 4.4 and 24.0 % AR at study end, being between 2.7 and 9.5 % AR at day 90. Volatile products other than 14CO2 did not exceed 0.1 % in any soil. No correlation between route of degradation and soil properties was observed.